A lipid-related gene of Homo sapiens (LIPID MAPS Proteome Database).

EC Number: 5.3.99.4
Summary: This gene encodes a member of the cytochrome P450 superfamily of enzymes. The cytochrome P450 proteins are monooxygenases which catalyze many reactions involved in drug metabolism and synthesis of cholesterol, steroids and other lipids. However, this protein is considered a member of the cytochrome P450 superfamily on the basis of sequence similarity rather than functional similarity. This endoplasmic reticulum membrane protein catalyzes the conversion of prostglandin H2 to prostacyclin (prostaglandin I2), a potent vasodilator and inhibitor of platelet aggregation. An imbalance of prostacyclin and its physiological antagonist thromboxane A2 contribute to the development of myocardial infarction, stroke, and atherosclerosis. [provided by RefSeq, Jul 2008]
Catalytic Activity: (5Z,13E)-(15S)-9-alpha,11-alpha-epidioxy-15- hydroxyprosta-5,13-dienoate = (5Z,13E)-(15S)-6,9-alpha-epoxy-11- alpha,15-dihydroxyprosta-5,13-dienoate.
Cofactor: Name=heme; Xref=ChEBI
Function: Catalyzes the isomerization of prostaglandin H2 to prostacyclin (= prostaglandin I2).
Similarity: Belongs to the cytochrome P450 family.
Subcellular Location: Endoplasmic reticulum membrane; Single-pass membrane protein.
Tissue Specificity: Widely expressed; particularly abundant in ovary, heart, skeletal muscle, lung and prostate.
Reactome pathways: Synthesis of Prostaglandins (PG) and Thromboxanes (TX)
GO function: heme binding (IDA); iron ion binding (IEA); monooxygenase activity (IEA); oxidoreductase activity, acting on paired donors, with incorporation or reduction of molecular oxygen (IEA); prostaglandin-I synthase activity (IDA)
GO process: apoptotic signaling pathway (IDA); arachidonic acid metabolic process (TAS); cellular response to hypoxia (IDA); cellular response to interleukin-1 (IEP); cellular response to interleukin-6 (IEP); cyclooxygenase pathway (TAS); icosanoid metabolic process (TAS); negative regulation of inflammatory response (IDA); negative regulation of NF-kappaB transcription factor activity (IDA); negative regulation of nitric oxide biosynthetic process (IDA); positive regulation of angiogenesis (IMP); positive regulation of execution phase of apoptosis (IDA); positive regulation of peroxisome proliferator activated receptor signaling pathway (IDA); prostaglandin biosynthetic process (IDA); small molecule metabolic process (TAS); xenobiotic metabolic process (TAS)
GO component: caveola (IDA); endoplasmic reticulum (IDA); endoplasmic reticulum membrane (TAS); extracellular space (ISS); integral component of membrane (IEA); nucleus (IDA)
Domains: Cytochrome P450; Cytochrome P450, E-class, group IV; Cytochrome P450, cholesterol 7-alpha-monooxygenase-type; Prostacyclin synthase

The entry described above is PTGIS, prostaglandin I2 (prostacyclin) synthase (Homo sapiens).